Reaction catalysed:
- (R)-pantoate + NADP(+) = 2-dehydropantoate + NADPH + H(+)
Rhea reactions: (R)-pantoate + NADP(+) = 2-dehydropantoate + NADPH + H(+) (RHEA:16233)
Pathways recorded on its proteins:
- Cofactor biosynthesis; (R)-pantothenate biosynthesis; (R)-pantoate from 3-methyl-2-oxobutanoate (26)
- Cofactor biosynthesis; coenzyme A biosynthesis (6)

Swiss-Prot proteins (32 in 32 organisms):
- Aquifex aeolicus (strain VF5): aq_1727 (O67619)
- Arabidopsis thaliana (Mouse-ear cress): KPR (F4KIN4)
- Archaeoglobus fulgidus (strain ATCC 49558 / DSM 4304 / JCM 9628 / NBRC 100126 / VC-16): AF_1695 (O28578)
- Bacillus subtilis (strain 168): panE (O34661)
- Caulobacter vibrioides (strain ATCC 19089 / CIP 103742 / CB 15) (Caulobacter crescentus): CC_0261 (Q9ABG6)
- Escherichia coli (strain K12): panE (P0A9J4)
- Escherichia coli O157:H7: panE (Q8XE72)
- Halobacterium salinarum (strain ATCC 700922 / JCM 11081 / NRC-1) (Halobacterium halobium): VNG_0730C (Q9HRF0)
- Lactococcus lactis subsp. lactis (strain IL1403) (Streptococcus lactis): LL1323 (Q9CFY8)
- Listeria innocua serovar 6a (strain ATCC BAA-680 / CLIP 11262): lin2152 (Q929X1)
- Listeria monocytogenes serovar 1/2a (strain ATCC BAA-679 / EGD-e): lmo2046 (Q8Y5L2)
- Mesorhizobium japonicum (strain LMG 29417 / CECT 9101 / MAFF 303099) (Mesorhizobium loti (strain MAFF 303099)): mll6982 (Q987N5)
- Mycobacterium tuberculosis (strain ATCC 25618 / H37Rv): Rv2573 (P9WIL1)
- Mycobacterium tuberculosis (strain CDC 1551 / Oshkosh): MT2649 (P9WIL0)
- Nostoc sp. (strain PCC 7120 / SAG 25.82 / UTEX 2576): all1319 (Q8YX96)
- Pseudomonas aeruginosa (strain ATCC 15692 / DSM 22644 / CIP 104116 / JCM 14847 / LMG 12228 / 1C / PRS 101 / PAO1): panE (Q9HW09)
- Pyrobaculum aerophilum (strain ATCC 51768 / DSM 7523 / JCM 9630 / CIP 104966 / NBRC 100827 / IM2): PAE3409 (Q8ZT70)
- Pyrococcus abyssi (strain GE5 / Orsay): apbA (Q9V0N0)
- Pyrococcus horikoshii (strain ATCC 700860 / DSM 12428 / JCM 9974 / NBRC 100139 / OT-3): PH1390 (O50098)
- Saccharomyces cerevisiae (strain ATCC 204508 / S288c) (Baker's yeast): PAN5 (P38787)
- Salmonella typhi: panE (Q8Z8W3)
- Salmonella typhimurium (strain LT2 / SGSC1412 / ATCC 700720): panE (P37402)
- Schizosaccharomyces pombe (strain 972 / ATCC 24843) (Fission yeast): SPBPB2B2.09c (Q9HDU6)
- Shigella flexneri: panE (P0A9J5)
- Streptococcus pyogenes serotype M1: apbA (P65666)
- Streptococcus pyogenes serotype M18 (strain MGAS8232): apbA (Q8P1F1)
- Streptococcus pyogenes serotype M3 (strain ATCC BAA-595 / MGAS315): apbA (P0DC92)
- Streptococcus pyogenes serotype M3 (strain SSI-1): apbA (P0DC93)
- Streptococcus pyogenes serotype M6 (strain ATCC BAA-946 / MGAS10394): apbA (Q5XCQ0)
- Thermococcus kodakarensis (strain ATCC BAA-918 / JCM 12380 / KOD1) (Pyrococcus kodakaraensis (strain KOD1)): TK1968 (Q5JGC2)
- Vibrio cholerae serotype O1 (strain ATCC 39315 / El Tor Inaba N16961): panE (Q9KPQ9)
- Yersinia pestis: panE (Q8ZC51)

This is EC 1.1.1.169, 2-dehydropantoate 2-reductase.
Other names: ketopantoate reductase; ketopantoic acid reductase; KPA reductase
Class: Oxidoreductases (EC 1.-.-.-) > Acting on the CH-OH group of donors (EC 1.1.-.-) > With NAD(+) or NADP(+) as acceptor (EC 1.1.1.-)
